Organism: Sus scrofa
Source: miRTarBase
Content: experimentally tested microRNA to target interactions; genes are those of the organism named

Repressed targets with strong evidence (3):
- IFNG (interferon gamma): Luciferase reporter assay, Northern blot, qRT-PCR; PMID 27474500
- PPARG (peroxisome proliferator activated receptor gamma): Luciferase reporter assay, Next Generation Sequencing (NGS), qRT-PCR, Western blot; PMID 27638309
- RUNX1 (RUNX family transcription factor 1): Luciferase reporter assay (site UUCCCAGAGGGAAACUGUGAA, UUCCCAGAGGGAAAAUCUCAA); PMID 26870610

microRNA: ssc-miR-27b-3p
